GAREM2 (Homo sapiens): relations recorded in Comparative Toxicogenomics Database
Pathway Commons computed the links between genes from records about chemicals. Many just mean that two genes share a chemical or a treatment in the cited papers.

GAREM2 has its expression controlled by TGFB1 [PMID 30165855].
GAREM2 is affected by 17beta-estradiol [PMID 30165855, 31614463]; CH-223191 [PMID 29704546]; N(alpha)-methyl-L-tryptophan [PMID 31054353]; acrylamide [PMID 32763439]; aflatoxin B1 [PMID 22100608]; benzo[a]pyrene [PMID 27901495, 30157460, 32234424]; methotrexate [PMID 24449571]; thimerosal [PMID 27188386]; urethane [PMID 28818685]; valproic acid [PMID 29154799].